# C3b-C5a:*-O5a:N1a+N3a-N1a+N1a; N3a-N1a:*-*:C3b-C5a
KEGG reaction class RC00381 (atom-type changes at the reaction centre, the different atoms and the matched atoms)

[Substrate-product pairs]
* Urea / Cyanamide

[Reactions]
* Urea <=> Cyanamide + H2O (R00778)

[Pathways]
* Atrazine degradation (rn00791)
* Microbial metabolism in diverse environments (rn01120)

[Orthologs]
* cyanamide hydratase [EC:4.2.1.69] (K06035)
